Organism: Escherichia coli K-12 MG1655
General function: purine nucleoside transmembrane transport
Specific function: Involved in the efflux of purine ribonucleosides, such as guanosine, adenosine and especially inosine. Involved in the resistance to 6-mercaptopurine.

## Gene Ontology
Function: integral component of membrane; plasma membrane; purine nucleoside transmembrane transport; purine nucleoside transmembrane transporter activity

Protein: Purine ribonucleoside efflux pump NepI (nepI, b3662, UniProt P0ADL1)